Riboflavin biosynthesis in Actinobacillus succinogenes (strain ATCC 55618 / DSM 22257 / CCUG 43843 / 130Z)

Class: Cofactor biosynthesis

Sub-pathway: 5-amino-6-(D-ribitylamino)uracil from GTP
Step 1 of 4: GTP cyclohydrolase-2, gene ribA (Asuc_1502), UniProt A6VPG3, EC 3.5.4.25
  GTP + 4 H2O = 2,5-diamino-6-hydroxy-4-(5-phosphoribosylamino)-pyrimidine + formate + 2 phosphate + 3 H(+) [RHEA:23704]
  Cofactors: Zn(2+)
  Function: Catalyzes the conversion of GTP to 2,5-diamino-6-ribosylamino-4(3H)-pyrimidinone 5'-phosphate (DARP), formate and pyrophosphate.
  Evidence for the pathway: by sequence model

Sub-pathway: riboflavin from 2-hydroxy-3-oxobutyl phosphate and 5-amino-6-(D-ribitylamino)uracil
Step 1 of 2: 6,7-dimethyl-8-ribityllumazine synthase, gene ribH (Asuc_1488), UniProt A6VPE9, EC 2.5.1.78
  (2S)-2-hydroxy-3-oxobutyl phosphate + 5-amino-6-(D-ribitylamino)uracil = 6,7-dimethyl-8-(1-D-ribityl)lumazine + phosphate + 2 H2O + H(+) [RHEA:26152]
  Function: Catalyzes the formation of 6,7-dimethyl-8-ribityllumazine by condensation of 5-amino-6-(D-ribitylamino)uracil with 3,4-dihydroxy-2-butanone 4-phosphate. This is the penultimate step in the biosynthesis of riboflavin.
  Evidence for the pathway: by sequence model
